Text mining of the figure suggests these Homo sapiens genes: MAVS, CCL2, TNF

Caption: Sphingolipid metabolism in astrocytes activates a novel signaling pathway involving cytosolic phospholipase A2 (cPLA2) and mitochondrial antiviral signaling protein (MAVS). Lactosylceramide (LacCer) produced by sphingolipid metabolism binds to and activates cPLA2, which then activates MAVS inducing nuclear factor kappa-light-chain-enhancer of activated B cells (NF-κB)-driven proinflammatory transcriptional programs. MAVS activation also triggers metabolic remodeling that reduces lactate production and limits the metabolic support of neurons by astrocytes, boosting neurodegeneration []. B4GALT6, beta-1,4-galactosyltransferase 6; CCL2, chemokine (C-C motif) ligand 2; GM-CSF, granulocyte-macrophage colony-stimulating factor; NO, nitric oxide; TNF, tumor necrosis factor. This figure was created using BioRender (https://biorender.com/).
Paper: The Role of Astrocytes in CNS Inflammation. Federico Giovannoni, et al. Trends Immunol. ;41(9):805-819. PMC8284746, F2
Pathway figure: Metabolic Control of Mouse and Human Astrocytes
